Oligonucleotides (cpd27721) in ModelSEED biochemistry

formula C30H42O32P6R10, charge -6; SMILES *O[C@H]1C[C@H](*)O[C@@H]1COP(=O)([O-])O[C@H]1C[C@H](*)O[C@@H]1COP(=O)([O-])O[C@H]1C[C@H](*)O[C@@H]1COP(=O)([O-])O*.*O[C@H]1C[C@H](*)O[C@@H]1COP(=O)([O-])O[C@H]1C[C@H](*)O[C@@H]1COP(=O)([O-])O[C@H]1C[C@H](*)O[C@@H]1COP(=O)([O-])O*

Synonyms: a double-stranded oligodeoxyribonucleotide; a double-stranded oligonucleotide; a ds oligonucleotide; an oligodeoxyribonucleotide; an oligonucleotide(n); an oligonucleotide(n+1); an oligonucleotide(n-1)

MetaCyc DS-Oligodeoxyribonucleotides, Oligodeoxyribonucleotides, Oligonucleotides

Formed in:
- H2O + Poly-A-Tails <=> Oligonucleotides (rxn17836, EC 3.1.26.6)
- 2 H2O + 5S-RRNA-Precursors <=> Mature-5S-rRNAs + 2 Oligonucleotides (rxn17838, EC 3.1.26.8)
- H2O + Poly-U-Tails <=> Oligonucleotides (rxn46904, EC 3.1.26.9)
- H2O + Oligonucleotides <=> Nucleoside-Monophosphates + Oligonucleotides (rxn60845)
Consumed in:
- H2O + Oligonucleotides <=> Nucleoside-Monophosphates (rxn17797, EC 3.1.13.3)